GSK-J4
Mus musculus, Comparative Toxicogenomics Database, MeSH C000593030

GSK-J4 results in decreased activity of protein:
- Kdm6b (PMID 36537648)

Interactions in context:
- GSK-J4 inhibits the reaction [lipopolysaccharide, Escherichia coli O111 B4 results in increased expression of CD80 protein] (PMID 36537648)
- [lipopolysaccharide, Escherichia coli O111 B4 co-treated with GSK-J4] results in increased expression of CD80 protein (PMID 36537648)
- GSK-J4 inhibits the reaction [lipopolysaccharide, Escherichia coli O111 B4 results in increased expression of CEBPB mRNA] (PMID 36537648)
- GSK-J4 inhibits the reaction [lipopolysaccharide, Escherichia coli O111 B4 results in increased expression of CEBPB protein] (PMID 36537648)
- GSK-J4 inhibits the reaction [lipopolysaccharide, Escherichia coli O111 B4 results in increased expression of and results in increased secretion of IL1B protein] (PMID 36537648)
- GSK-J4 inhibits the reaction [lipopolysaccharide, Escherichia coli O111 B4 results in decreased expression of IL4I1 mRNA] (PMID 36537648)
- GSK-J4 inhibits the reaction [lipopolysaccharide, Escherichia coli O111 B4 results in decreased expression of IL4I1 protein] (PMID 36537648)
- GSK-J4 inhibits the reaction [lipopolysaccharide, Escherichia coli O111 B4 results in increased expression of and results in increased secretion of IL6 protein] (PMID 36537648)
- GSK-J4 inhibits the reaction [lipopolysaccharide, Escherichia coli O111 B4 results in increased expression of KDM5A mRNA] (PMID 36537648)
- GSK-J4 inhibits the reaction [lipopolysaccharide, Escherichia coli O111 B4 results in increased expression of KDM5A protein] (PMID 36537648)
- GSK-J4 inhibits the reaction [lipopolysaccharide, Escherichia coli O111 B4 results in increased expression of KDM6B mRNA] (PMID 36537648)
- GSK-J4 inhibits the reaction [lipopolysaccharide, Escherichia coli O111 B4 results in increased expression of KDM6B protein] (PMID 36537648)
- [lipopolysaccharide, Escherichia coli O111 B4 co-treated with GSK-J4] results in increased expression of MRC1 protein (PMID 36537648)
- GSK-J4 inhibits the reaction [lipopolysaccharide, Escherichia coli O111 B4 results in increased expression of NOS2 protein] (PMID 36537648)
- GSK-J4 inhibits the reaction [lipopolysaccharide, Escherichia coli O111 B4 results in increased expression of and results in increased secretion of TNF protein] (PMID 36537648)

Effects on cell and tissue processes:
- GSK-J4 inhibits the reaction [lipopolysaccharide, Escherichia coli O111 B4 results in decreased histone H3-K4 demethylation, trimethyl-H3-K4-specific], in Lung, Macrophages (PMID 36537648)
- GSK-J4 inhibits the reaction [lipopolysaccharide, Escherichia coli O111 B4 results in increased positive regulation of cytokine production involved in inflammatory response], in Serum (PMID 36537648)
